MNXR153210: cardiolipin hydrolase (periplasm, n-C16:0)

Reaction: 1,2-dihexadecanoyl-sn-glycerol 3-phosphate (MNXM731669) + Phosphatidylglycerol dihexadecanoyl (MNXM734043) = cardiolipin tetrahexadecanoyl (MNXM736427) + H2O (WATER)
Not balanced or not checked.

The same reaction in each source database:
- ModelSEED rxn08222 (cardiolipin hydrolase (periplasm, n-C16:0); CLPNH160pp; cardiolipin hydrolase (n-C16:0)): H2O + cardiolipin tetrahexadecanoyl = 1,2-dihexadecanoyl-sn-glycerol 3-phosphate + Phosphatidylglycerol dihexadecanoyl
